Regulated entity: MERTK
Type: protein
Organism: Homo sapiens
Identifier: Q12866
Protein name: Tyrosine-protein kinase Mer

Curated causal relations that act on it:
1. GAS6 (Growth arrest-specific protein 6) up-regulates MERTK by binding.
  Evidence (PMID 8939948; Homo sapiens, ovary): We also found that gas6 stimulated tyrosine phosphorylation of axl, sky, and mer receptors ectopically expressed in chinese hamster ovary cells. Taken together, these findings suggest that gas6 is a common ligand for axl, sky, and mer, all known members of an axl/sky receptor subfamily.
2. MERTK (Tyrosine-protein kinase Mer) up-regulates MERTK by phosphorylation at Tyr753 (KKIYSGDyYRQGRIA), Tyr754 (KIYSGDYyRQGRIAK), Tyr749 (FGLSKKIySGDYYRQ).
  Evidence (PMID 8702477; Homo sapiens): By using a vaccinia virus expression system to express a constitutively activated form of nyk, we identified the major sites of nyk autophosphorylation in tryptic peptide iy749sgdy753y754r. Tyr-749, tyr-753, and tyr-754 in this peptide lie in the activation loop of the kinase domain.
3. MK-2461 (chemical) down-regulates MERTK by chemical inhibition.
  Evidence (Other; Homo sapiens; Selleck)